Organism: Rhodococcus erythropolis (strain PR4 / NBRC 100887)

Sub-pathway: L-threonine from L-aspartate
Step 4 of 5: Homoserine kinase, gene thrB (RER_39200), UniProt C1A1Z3, EC 2.7.1.39
  L-homoserine + ATP = O-phospho-L-homoserine + ADP + H(+) [RHEA:13985]
  Location: Cytoplasm
  Evidence for the pathway: by sequence model

Pathway: L-threonine biosynthesis (amino-acid biosynthesis) in Rhodococcus erythropolis (strain PR4 / NBRC 100887).
